Organism: Homo sapiens
Source: DisGeNet, disease

Members (70):
1. ADCY5, ADNP, ANK2, ANKRD11, ARID1B, ASH1L, ASXL3, CACNA2D3, CASK, CDC42BPB, CERT1, CTNNB1, CUL3, DDX3X, DLG4, DLGAP1, DOCK8, DSCAM, DYRK1A, FOXP1, GIGYF2, GRIN2B, HIVEP3, ILF2, ITPR1, KATNAL2, KMT2A, KMT2C, KMT2E, KMT5B, LMX1B, MECP2, MED13L, MYT1L, NCKAP1, PARD3B, PAX5, PHF2, PLXNB1, POGZ, PPM1D, PPP2R5D, PTEN, PTK7, PTPN11, RIMS1, SCN2A, SETBP1, SETD2, SETD5
2. SLC6A1, SMC3, SPAST, SRCAP, SRGAP3, STXBP1, SYNGAP1, TANC2, TBL1XR1, TBR1, TCF4, TCF7L2, TNRC6B, TRIO, TRIP12, WAC, WDFY3, WDR45, ZC3H4, ZNF292

Category: Neurodevelopmental Disorders